Hexose metabolism in Spinacia oleracea (Spinach)

Class: Carbohydrate metabolism

Member: Hexokinase-1, gene HXK1, UniProt Q9SEK3, EC 2.7.1.1
  a D-hexose + ATP => a D-hexose 6-phosphate + ADP + H(+) [RHEA:22740]
  D-fructose + ATP => D-fructose 6-phosphate + ADP + H(+) [RHEA:16125]
  D-glucose + ATP => D-glucose 6-phosphate + ADP + H(+) [RHEA:17825]
  Location: Plastid, chloroplast outer membrane; Single-pass membrane protein
  Evidence for the pathway: by similarity
